MNXR123915: diiodothyronine 5'-deiodinase [ambiguous]

Reaction: 3,3',5-triiodo-L-thyronine (MNXM1013) + iodide (MNXM1371248) + Acceptor (MNXM8975) = a reduced two electron carrier (MNXM36) + L-thyroxine (MNXM726865)
Not balanced or not checked.
Compounds:
- 3,3',5-triiodo-L-thyronine (MNXM1013; chebi:533015), C15H12I3NO4, charge 0, SMILES [NH3+][C@@H](CC1=CC(I)=C(OC2=CC=C(O)C(I)=C2)C(I)=C1)C(=O)[O-]
- iodide (MNXM1371248; chebi:16382), I, charge -1, SMILES [I-]
- Acceptor (MNXM8975; keggC:C00028)
- a reduced two electron carrier (MNXM36; metacycM:Donor-H2), H4*, charge 0, SMILES [H][*]([H])([H])[H]
- L-thyroxine (MNXM726865; chebi:58448), C15H11I4NO4, charge 0, SMILES [NH3+][C@@H](CC1=CC(I)=C(OC2=CC(I)=C(O)C(I)=C2)C(I)=C1)C(=O)[O-]
EC numbers: 1.21.99.4 (thyroxine 5'-deiodinase); 1.97.1.10 (Transferred entry: 1.21.99.4)

The same reaction in each source database:
- MetaCyc THYROXINE-DEIODINASE-RXN: 3,5,3'-triiodo-L-thyronine + iodide + an oxidized electron carrier + H+ <= L-thyroxine + a reduced two electron carrier
- ModelSEED rxn27329 (diiodothyronine 5'-deiodinase [ambiguous]; L-thyroxine iodohydrolase (reducing); THYROXINE-DEIODINASE-RXN.c; acceptor:3,5,3'-triiodo-L-thyronine oxidoreductase (iodinating); iodothyronine 5'-deiodinase; iodothyronine outer ring monodeiodinase; thyroxine 5'-deiodinase; thyroxine 5-deiodinase [misleading]; type I iodothyronine deiodinase; type II iodothyronine deiodinase): H+ + I- + T3 + Acceptor = Donor-H2 + 3,3',5,5'-tetraiodo-L-thyronine
- ModelSEED rxn27330 (diiodothyronine 5'-deiodinase [ambiguous]; L-thyroxine iodohydrolase (reducing); THYROXINE-DEIODINASE-RXN.e; acceptor:3,5,3'-triiodo-L-thyronine oxidoreductase (iodinating); iodothyronine 5'-deiodinase; iodothyronine outer ring monodeiodinase; thyroxine 5'-deiodinase; thyroxine 5-deiodinase [misleading]; type I iodothyronine deiodinase; type II iodothyronine deiodinase): H+ + I- + T3 + Acceptor = Donor-H2 + 3,3',5,5'-tetraiodo-L-thyronine
- ModelSEED rxn27331 (diiodothyronine 5'-deiodinase [ambiguous]; L-thyroxine iodohydrolase (reducing); THYROXINE-DEIODINASE-RXN.r; acceptor:3,5,3'-triiodo-L-thyronine oxidoreductase (iodinating); iodothyronine 5'-deiodinase; iodothyronine outer ring monodeiodinase; thyroxine 5'-deiodinase; thyroxine 5-deiodinase [misleading]; type I iodothyronine deiodinase; type II iodothyronine deiodinase): H+ + I- + T3 + Acceptor = Donor-H2 + 3,3',5,5'-tetraiodo-L-thyronine
